SBML model, repository matthiaskoenig/sbmlutils: Model for renal M1 and M2 excretion.

Model for renal M1 and M2 excretion.
Glimepiride is fully metabolized in the liver, and no unchanged drug is excreted [FDA label].
~60 % of the total radioactivity is excreted in urine (M1: predominant), and ~40% is excreted in feces (M2: predominant) [FDA label].
version 1
Changelog
version 1
initial model for glimepiride
The content of this model has been carefully created in a manual research effort. This file has been created by Matthias König using sbmlutils. For questions contact [e-mail removed]. Copyright © 2025 Matthias König.
This work is licensed under a Creative Commons Attribution 4.0 International License.
Redistribution and use of any part of this model, with or without modification, are permitted provided that the following conditions are met:
Redistributions of this SBML file must retain the above copyright notice, this list of conditions and the following disclaimer.
Redistributions in a different form must reproduce the above copyright notice, this list of conditions and the following disclaimer in the documentation and/or other materials provided with the distribution.

Compartments: plasma (size 1.5) NCIT:C13356, BTO:0000131; kidney (size 0.3) FMA:7203, BTO:0000671; urine (size 1) FMA:12274, NCIT:C13283

Species
- M1 (plasma) [plasma]: symbol m1_ext; initial 0; CHEBI:180533; PubChem 130939
- M1 (urine) [urine]: symbol m1_urine; initial 0; CHEBI:180533; PubChem 130939
- M2 (plasma) [plasma]: symbol m2_ext; initial 0; PubChem 10075365
- M2 (urine) [urine]: symbol m2_urine; initial 0; PubChem 10075365

Reactions
1. M1 excretion (M1EX): M1 (plasma) [plasma] => M1 (urine) [urine]
   rate = f_renal_function * Vki * M1EX_k * m1_ext
2. M2 excretion (M2EX): M2 (plasma) [plasma] => M2 (urine) [urine]
   rate = f_renal_function * Vki * M2EX_k * m2_ext

Rules and equations
- egfr = f_renal_function * egfr_healthy
- crcl = egfr * BSA / 1.73 * 1.1

Parameters
BSA (body surface area [m^2]) = 1.73 meter^2; f_renal_function (parameter for renal function) = 1; egfr_healthy (estimated glomerular filtration (eGFR) rate healthy) = 100 ml/min/(1.73 * m^2); M1EX_k (rate of M1 urinary excretion) = 0.14801 1/min; M2EX_k (rate of M2 urinary excretion) = 0.0984926 1/min